Pathway figure: a) LDH-mediated NT3 delivery enhances spinal cord repair: axonal regeneration and functional recovery in a murine model
Paper: Layered double hydroxides for regenerative nanomedicine and tissue engineering: recent advances and future perspectives. Junsi Luo, et al. J Nanobiotechnology. 2025;23(NA). PMC12096525, F11
Text mining of the figure suggests these Homo sapiens genes: PIEZO1, SOX1, MSC, CDH2, MAP2, PAX6

Caption: a) LDH-mediated NT3 delivery enhances spinal cord repair: axonal regeneration and functional recovery in a murine model. Reprinted with permission from Ref [143]. Copyright (2021) American Chemical Society. b) Flowchart of LDH-NT3 transplantation promoting nerve regeneration and neural circuit reconstruction after spinal cord injury by activating eNSCs differentiation and inhibiting microglia inflammatory response. Reprinted with permission from Ref [143]. Copyright (2021) American Chemical Society. c) Piezo1 inhibits TNF-α release by regulating the NF-κB signaling pathway, realizing a dual mechanism of reducing inflammation in vitro and increasing the efficiency of nerve regeneration in vivo. Reprinted with permission from Ref [24]. Copyright (2023) BMC. d) The GC-LDH/A scaffold promotes neural stem cell proliferation and the formation of an anti-inflammatory microenvironment by releasing Mg²⁺ and Al³⁺ ions, realizing a synergistic mechanism for neural function recovery. Reprinted with permission from Ref [210]. Copyright (2023) Elsevier. e) LDH regulates the directional differentiation of embryonic stem cells into neurons through m⁶A modification of Sox1 mRNA, promoting the expression of neural progenitor cell differentiation markers. Reprinted with permission from Ref [142]. Copyright (2024) Dove Medical Press Ltd
